Pathway figure: Pharmacological targeting strategies along the GBA
Paper: Pharmacological interventions targeting the gut–brain axis in neurological disorders: mechanisms and translational applications. Xu Li, et al. Front Neurosci. 2026 Apr 01;20(NA). PMC13079292, F2
Automatic matches of the figure's words to Homo sapiens gene names (unchecked): FFAR3, NLRP3, IL1B, MTOR, CLDN5

Caption: Pharmacological targeting strategies along the GBA. Overview of major therapeutic approaches categorized by their primary site of action within the GBA. Panel A (microbiota-directed therapies): strategies aimed at reshaping microbial composition and function, including: (i) antibiotics (e.g., rifaximin) for selective elimination of pathobionts; (ii) probiotics and prebiotics to enhance beneficial taxa and metabolic output; (iii) FMT for comprehensive microbial restoration; and (iv) bacteriophage therapy for targeted depletion of specific bacterial strains. Panel B (metabolite-targeted strategies): interventions focused on microbial metabolites and their host receptors, including SCFAs (butyrate, propionate, acetate) acting on GPR41/43, BAs (TUDCA, CDCA) engaging TGR5 and FXR, and tryptophan-kynurenine pathway modulators (IDO1 inhibitors, KYNA analogs). Panel C (immune-inflammatory modulators): agents targeting neuroinflammation, including TNF-α inhibitors (nanobodies), IL-6/JAK–STAT pathway blockers (tocilizumab, baricitinib), and NLRP3 inflammasome inhibitors (MCC950, NT-0796). Panel D (neural pathway modulators): interventions modulating vagal signaling, including electrical VNS and pharmacological agents targeting the cholinergic anti-inflammatory pathway (α7nAChR agonists such as GTS-21 and PNU-282987). Panel E (barrier-targeting agents): strategies to restore intestinal and BBB integrity, including tight junction modulators (claudin-5 regulators), zonulin inhibitors (larazotide acetate), and BBB stabilizers (WNT/β-catenin pathway agonists). Each category offers distinct entry points for pharmacological intervention, with the potential for combination strategies targeting multiple nodes simultaneously. BBB
